MNXR147427: CTP:phosphatidate cytidyltransferase

Reaction: CTP (MNXM1103718) + 1,2-diacyl-sn-glycerol 3-phosphate (MNXM1107828) + H(+) (MNXM1) = diphosphate (MNXM11) + CDP-diacylglycerol (MNXM732256)
Mass and charge balanced.
Compounds:
- CTP (MNXM1103718; chebi:37563), C9H12N3O14P3, charge -4, SMILES NC1=NC(=O)N([C@@H]2O[C@H](COP(=O)([O-])OP(=O)([O-])OP(=O)([O-])[O-])[C@@H](O)[C@H]2O)C=C1
- 1,2-diacyl-sn-glycerol 3-phosphate (MNXM1107828; seedM:cpd11422), C5H5O8P*2, charge -2, SMILES [*]C(=O)OCC(COP(=O)([O-])[O-])OC([*])=O
- H(+) (MNXM1; mnx:PROTON), H, charge 1, SMILES [H+]
- diphosphate (MNXM11; chebi:33019), HO7P2, charge -3, SMILES [H]OP(=O)([O-])OP(=O)([O-])[O-]
- CDP-diacylglycerol (MNXM732256; seedM:cpd11427), C14H17N3O15P2*2, charge -2, SMILES [*]C(=O)OC[C@H](COP(=O)([O-])OP(=O)([O-])OC[C@H]1O[C@@H](N2C=CC(N)=NC2=O)[C@H](O)[C@@H]1O)OC([*])=O
EC numbers: 2.7.7.41 (phosphatidate cytidylyltransferase)

The same reaction in each source database:
- ModelSEED rxn06043 (CTP:phosphatidate cytidyltransferase; CDP-Diacylglycerol synthetase (Ecoli); R01799; phosphatidate cytidylyltransferase): CTP + 1,2-diacyl-sn-glycerol 3-phosphate = PPi + CDP-diacylglycerol
